EC 2.7.7.62: adenosylcobinamide-phosphate guanylyltransferase (BRENDA)
BRENDA pathways: vitamin B12 metabolism
KEGG pathways: Porphyrin metabolism
MetaCyc pathways: adenosylcobinamide-GDP biosynthesis from cobyrinate a,c-diamide; adenosylcobinamide-GDP salvage from assorted adenosylcobamides; adenosylcobinamide-GDP salvage from cobinamide I; adenosylcobinamide-GDP salvage from cobinamide II; superpathway of adenosylcobalamin salvage from cobinamide I; superpathway of adenosylcobalamin salvage from cobinamide II

Protein in Salmonella enterica subsp. enterica serovar Typhimurium: studied in [O'Toole 1995, Thompson 1998, Thompson 1999, Thomas 2000, O'Toole 1993]; ATCC 19585 [Hsu 2005]
Natural substrates and products in Salmonella enterica subsp. enterica serovar Typhimurium: GTP + adenosylcobinamide phosphate -> diphosphate + adenosylcobinamide-GDP [O'Toole 1995, Thompson 1998]; GTP + adenosylcobinamide phosphate -> diphosphate + adenosylcobinamide-GDP (assembly of the nucleotide loop of cobalamin) [O'Toole 1995]; GTP + adenosylcobinamide phosphate -> diphosphate + adenosylcobinamide-GDP (cobalamin biosynthesis, involved in de novo synthesis of vitamin B12) [Thompson 1998, O'Toole 1993]; GTP + adenosylcobinamide phosphate -> diphosphate + adenosylcobinamide-GDP (biosynthesis of cobalamin, enzyme catalyzes the phosphorylation of the 1-amino-O-2-propanol side chain of the adenosylcobinamide ring) [Thompson 1999]; GTP + adenosylcobinamide phosphate -> diphosphate + adenosylcobinamide-GDP (product: late steps of cobalamin biosynthesis, involved in de novo synthesis of vitamin B12, nucleotide loop assembly, required for assimilation of exogenous cobinamide and de novo synthesis of adenosylcobalamin, reaction proceeds via a covalently modified CobU-GMP intermediate) [Thomas 2000]
Substrates and products in Salmonella enterica subsp. enterica serovar Typhimurium: CobU is a bifunctional enzyme that has both kinase EC 27.1.1.156 and guanyltransferase EC 2.7.7.62 activities, ATP does not serve as an efficient substrate for the CobU transferase activity, CobU does not have any detectable ATP:adenosyltransferase activity [O'Toole 1995]; CobU is a bifunctional enzyme that has both kinase EC 2.7.1.156 and guanyltransferase EC 2.7.7.62 activities [Thompson 1998, Thompson 1999, O'Toole 1993]; GTP + adenosylcobinamide phosphate -> diphosphate + adenosylcobinamide-GDP [Thompson 1999, Thomas 2000, O'Toole 1993]; CobU is a bifunctional enzyme that has both kinase EC 27.1.1.156 and guanyltransferase EC 2.7.7.62 activities [Thomas 2000]; GTP + adenosylcobinamide phosphate -> diphosphate + adenosylcobinamide-GDP (the bifunctional enzyme adenosylcobinamide kinase/adenosylcobinamide-phosphate guanylyltransferase is involved in the biosynthesis of cobalamin) [Hsu 2005]
Inhibitors (-) in Salmonella enterica subsp. enterica serovar Typhimurium: DTNB [O'Toole 1995]
KM in Salmonella enterica subsp. enterica serovar Typhimurium: 0.0213 mM for GTP (pH 8.8, 37°C) [O'Toole 1995]; 0.102 mM for 5'-deoxyadenosylcobinamide phosphate (pH 8.8, 37°C) [O'Toole 1995]
kcat in Salmonella enterica subsp. enterica serovar Typhimurium: 0.058 s-1 for GTP (pH 8.8, 37°C) [O'Toole 1995]; 0.093 s-1 for 5'-deoxyadenosylcobinamide phosphate (pH 8.8, 37°C) [O'Toole 1995]
Specific activity in Salmonella enterica subsp. enterica serovar Typhimurium: 0.000202 µmol/min/mg [O'Toole 1995]; 0.00000002 µmol/min/mg (GTP:guanylyltransferase specific activity, mutant H46A) [Thomas 2000]; 0.00000003 µmol/min/mg (GTP:guanylyltransferase specific activity, mutant H46N) [Thomas 2000]; 0.000205 µmol/min/mg (GTP:guanylyltransferase specific activity, mutant H45A) [Thomas 2000]; 0.00067 µmol/min/mg (GTP:guanylyltransferase specific activity, wild-type) [Thomas 2000]
Variants in Salmonella enterica subsp. enterica serovar Typhimurium: H45A (site-directed mutagenesis) [Thomas 2000]; H45A/H46A (site-directed mutagenesis) [Thomas 2000]; H46A (site-directed mutagenesis) [Thomas 2000]; H46N (site-directed mutagenesis) [Thomas 2000]
Subunits in Salmonella enterica subsp. enterica serovar Typhimurium: dimer (2 * 22000, SDS-PAGE) [O'Toole 1995]; trimer (3 * 19770) [Thompson 1998]; trimer (3 * 19000, homotrimer) [Thompson 1999]
Molecular weight in Salmonella enterica subsp. enterica serovar Typhimurium: 19700 Da (predicted mass, based on DNA sequence) [O'Toole 1995]; 22000 Da (2 * 22000, SDS-PAGE) [O'Toole 1995]; 49000 Da (gel filtration) [O'Toole 1995]; 19770 Da (3 * 19770) [Thompson 1998]; 19000 Da (3 * 19000, homotrimer) [Thompson 1999]
pH optimum in Salmonella enterica subsp. enterica serovar Typhimurium: 8.8-9 [O'Toole 1995]
pH range in Salmonella enterica subsp. enterica serovar Typhimurium: 8.5-9.5 (50% activity retains in this range) [O'Toole 1995]
Temperature optimum in Salmonella enterica subsp. enterica serovar Typhimurium: 37 °C [O'Toole 1995]
Temperature range in Salmonella enterica subsp. enterica serovar Typhimurium: 25-60 °C (retains 50% activity in this range, temperatures above 60°C results in drastic decrease of activity) [O'Toole 1995]
pI in Salmonella enterica subsp. enterica serovar Typhimurium: 5.3 (predicted pI for the denatured protein) [O'Toole 1995]; 7.2 (experimetally determined isoelectric point) [O'Toole 1995]; 7.5 (experimetally determined isoelectric point) [O'Toole 1995]
Stability in Salmonella enterica subsp. enterica serovar Typhimurium: substrates provides little protection from inhibition by DTNB, GTP provides slight protection from inhibition of the guanylyltransferase activity [O'Toole 1995]
Storage in Salmonella enterica subsp. enterica serovar Typhimurium: 4°C, stored under a N2 headspace, retains 98% of its activity for at least 3 weeks [O'Toole 1995]
Oxidation stability in Salmonella enterica subsp. enterica serovar Typhimurium: in presence of oxygen guanylyltransferase activity is lost [O'Toole 1995]
Crystal structure in Salmonella enterica subsp. enterica serovar Typhimurium: X-ray structure determined to 2.3 A resolution, crystals grown by microbatch, enzyme is crystallized in space group C222(1) with unit cell dimensions of a : 96.4 A, b : 114.4 A, and c : 106.7 A [Thompson 1998]; X-ray crystal structure determined by molecular replacement to 2.2 A resolution, crystals grown by the batch method, cocrystallized with GTP and diphosphate, crystals belong to space group P2(1)2(1)2(1) with unit cell dimensions a : 58.4 A, b : 87.8 A, and c : 101.6 A [Thompson 1999]
Cloning in Salmonella enterica subsp. enterica serovar Typhimurium: overexpressed in strain JE3207 [O'Toole 1995]; overexpressed [O'Toole 1993]
Purification in Salmonella enterica subsp. enterica serovar Typhimurium: single-step method based on hydrophobic interaction chromatography [Hsu 2005]
Names used in Salmonella enterica subsp. enterica serovar Typhimurium: bifunctional CobU enzyme [O'Toole 1995]; CobU [O'Toole 1995, Thompson 1998, Thompson 1999, Thomas 2000, O'Toole 1993]; CobU protein [O'Toole 1995, O'Toole 1993]; adenosylcobinamide phosphate guanylyltransferase [Thompson 1998, Thomas 2000]; adenosylcobinamide phosphate guanyltransferase [Thompson 1999]; AdoCbi-P guanylyltransferase [Thomas 2000]; adenosylcobinamide kinase/adenosylcobinamide-phosphate guanylyltransferase (bifunctional enzyme) [Hsu 2005]; CobU (bifunctional enzyme adenosylcobinamide kinase/adenosylcobinamide-phosphate guanylyltransferase) [Hsu 2005]

Protein in Methanocaldococcus jannaschii: cobY (Q58517) (MJ1117 open reading frame) [Otte 2009]; cobY (Q58517) [Newmister 2011, Singarapu 2015]
Natural substrates and products in Methanocaldococcus jannaschii: GTP + adenosylcobinamide phosphate -> diphosphate + adenosylcobinamide-GDP [Otte 2009, Newmister 2011]
KM in Methanocaldococcus jannaschii: 0.0024 mM for GTP (apparent KM) [Otte 2009]; 0.0184 mM for adenosylcobinamide phosphate (apparent KM) [Otte 2009]
kcat in Methanocaldococcus jannaschii: 1.8 s-1 for GTP [Otte 2009]; 4.7 s-1 for adenosylcobinamide phosphate [Otte 2009]
Variants in Methanocaldococcus jannaschii: D101G (in vitro activity relative to wild-type: 71%, monomer/dimer ratio: 34/66) [Newmister 2011]; D83G (in vitro activity relative to wild-type: 100%, monomer/dimer ratio: 82/18) [Newmister 2011]; E18D (in vitro activity relative to wild-type: 56%, monomer/dimer ratio: 40/60) [Newmister 2011]; G153D (crystal structure of mutant is determined at 2.8 A: The protein crystallizes in the hexagonal space group P31 with 4 chains in the asymmetric unit. Mutant shows reduced activity and is composed of a monomer. Results from isothermal titration calorimetry experiments show that MjCobYG153D has 10fold higher affinity for GTP than wild-type, but fails to bind the corrinoid substrate) [Newmister 2011]; G153D (in vitro activity relative to wild-type: 2%, monomer/dimer ratio: 54/46) [Newmister 2011]; G8D (mutant non-functional, monomer/dimer ratio: 33/67) [Newmister 2011]; I144D/F146D/Y163R (monomer/dimer/aggregate ratio: 77/23/0. Specific activity (pmol/min/microgram): 156 (monomer), 49 (dimer)) [Newmister 2011]; K19A (in vitro activity relative to wild-type: 16%, monomer/dimer ratio: 36/64) [Newmister 2011]; L38D/K41D (monomer/dimer/aggregate ratio: 53/25/22. Specific activity (pmol/min/microgram): 125 (monomer), 120 (dimer), 78 (aggregate)) [Newmister 2011]; L38K/K41D (monomer/dimer/aggregate ratio: 52/26/22. Specific activity (pmol/min/microgram): 124 (monomer), 119 (dimer), 85 (aggregate)) [Newmister 2011]; N177R (in vitro activity relative to wild-type: 5%, monomer/dimer ratio: not determined) [Newmister 2011]; N179D (in vitro activity relative to wild-type: 95%, monomer/dimer ratio: not determined) [Newmister 2011]; P20A (in vitro activity relative to wild-type: 93%, monomer/dimer ratio: 63/37) [Newmister 2011]; P54A (in vitro activity relative to wild-type: 62%, monomer/dimer ratio: 50/50) [Newmister 2011]; P94A (in vitro activity relative to wild-type: 43%, monomer/dimer ratio: 52/48) [Newmister 2011]; R13A (in vitro activity relative to wild-type: 15%, monomer/dimer ratio: 14/86) [Newmister 2011]; S100A (in vitro activity relative to wild-type: 100%, monomer/dimer ratio: not determined) [Newmister 2011]; S50A (in vitro activity relative to wild-type: 100%, monomer/dimer ratio: not determined) [Newmister 2011]; T180A (in vitro activity relative to wild-type: 73%, monomer/dimer ratio: not determined) [Newmister 2011]; T53S (in vitro activity relative to wild-type: 84%, monomer/dimer ratio: 76/24) [Newmister 2011]; T56A (in vitro activity relative to wild-type: 102%, monomer/dimer ratio: not determined) [Newmister 2011]
Variants in Methanocaldococcus jannaschii: Y80F (in vitro activity relative to wild-type: 65%, monomer/dimer ratio: 74/26) [Newmister 2011]; G153D (residues R13 and K19 of the mutant directly coordinate the phosphate group of GTP in the X-ray structure. The X-ray structure of the CobYG153D:GTP complex is modeled as a homodimer) [Singarapu 2015]
Subunits in Methanocaldococcus jannaschii: homodimer (2 * 21600) [Otte 2009]; dimer (MjCobYWT is comprised of a population of dimers and monomers. CobY is active in both the monomeric and dimeric forms) [Newmister 2011]; monomer (MjCobYWT is comprised of a population of dimers and monomers. CobY is active in both the monomeric and dimeric forms) [Newmister 2011]; monomer (wild-type CobY is monomeric in solution in both its apo- and GTP-bound formssolution structural studies) [Singarapu 2015]
Molecular weight in Methanocaldococcus jannaschii: 21600 Da (monomer, determined by gel filtation and SDS-PAGE) [Otte 2009]; 43000 Da (dimer, determined by gel filtation) [Otte 2009]
pH optimum in Methanocaldococcus jannaschii: 7.9 (assay at) [Newmister 2011]
Temperature optimum in Methanocaldococcus jannaschii: 37 °C (kinetic assay) [Otte 2009]; 37 °C (assay at) [Newmister 2011]
Thermal stability in Methanocaldococcus jannaschii: 80 °C (MjCobY denaturates at 80°C with a concomitant loss of activity) [Otte 2009]
Crystal structure in Methanocaldococcus jannaschii: three-dimensional crystal structure of the guanylyltransferase (CobY) enzyme (mutant G153D) from Methanocaldococcus jannaschii (MjCobY)1 in complex with GTP at 2.8 A resolution is reported [Newmister 2011]; the solution structure has a mixed alpha/beta fold consisting of seven beta-strands and five alpha-helices, very similar to a Rossmann fold. Titration of apo-CobY with GTP results in large changes in amide proton chemical shifts. The CobY:GTP complex is unstable over time, GTP hydrolyzes and the protein converts slowly to a species with an NMR spectrum similar to that of apo-CobY. The variant CobYG153D, yields NMR spectra similar to those of wild-type CobY in both its apo-state and in complex with GTP. The CobYG153D:GTP complex is also unstable over time [Singarapu 2015]
Cloning in Methanocaldococcus jannaschii: into the vector pT7-7 for expression in Escherichia coli BL21-CodonPlus DE3 cells [Otte 2009]; expressed in Escherichia coli [Newmister 2011]
Purification in Methanocaldococcus jannaschii: in two steps by hydrophobic interaction and ion-exchange chromatography [Otte 2009]
Names used in Methanocaldococcus jannaschii: CobY [Otte 2009, Newmister 2011, Singarapu 2015]; GTP:adenosylcobinamide-phosphate guanylyltransferase [Otte 2009]; MjCobY [Otte 2009, Newmister 2011]

Protein in Salmonella enterica: serovar typhimurium [Warren 2002]; serovar typhimurium LT2 [Otte 2007]
Natural substrates and products in Salmonella enterica: GTP + adenosylcobinamide phosphate -> diphosphate + adenosylcobinamide-GDP (cobalamin biosynthesis, involved in de novo synthesis of vitamin B12, uses GTP to guanylate itself, then transfers this GMP group to AdoCbi-P to yield AdoCbi-GDP, the final product of the reaction) [Warren 2002]
Substrates and products in Salmonella enterica: GTP + adenosylcobinamide phosphate -> diphosphate + adenosylcobinamide-GDP [Warren 2002]; CobU is a bifunctional enzyme that has both kinase EC 2.7.1.156 and guanyltransferase EC 2.7.7.62 activities [Warren 2002]; adenosylcobinamide-GDP + diphosphate -> GTP + adenosylcobinamide phosphate (2 mM ATP, 5 mM MgCl2, 16 h, pH 8, 37°C; product: reaction stop by 25 mM KCN and 10 min heating at 80°C, analysis by mass spectrometry) [Otte 2007]
Subunits in Salmonella enterica: trimer [Warren 2002]
Molecular weight in Salmonella enterica: 20000 Da (amino acid sequence, small polypeptide with 180 amino acids) [Warren 2002]
Purification in Salmonella enterica: tandem hydrophobic interaction chromatography on two HiTrap Phenyl FastFlow columns, dialysation, and dye ligand chromatography on HiTrap Blue HP column (elution with 2 M NaCl) [Otte 2007]
Names used in Salmonella enterica: adenosylcobinamide guanylyltransferase [Warren 2002]; CobU [Warren 2002, Otte 2007]; GTP: adenosylcobinamide-phosphate guanylyltransferase (GTP: AdoCbi-P guanylyltransferase) [Otte 2007]; NTP: adenosylcobinamide kinase (NTP: AdoCbi kinase) [Otte 2007]

Protein in Escherichia coli: studied in [Warren 2002, Otte 2007]
Natural substrates and products in Escherichia coli: GTP + adenosylcobinamide phosphate -> diphosphate + adenosylcobinamide-GDP (cobalamin biosynthesis, involved in de novo synthesis of vitamin B12) [Warren 2002]
Substrates and products in Escherichia coli: GTP + adenosylcobinamide phosphate -> diphosphate + adenosylcobinamide-GDP [Warren 2002]; CobU is a bifunctional enzyme that has both kinase EC 2.7.1.156 and guanyltransferase EC 2.7.7.62 activities [Warren 2002]; adenosylcobinamide-GDP + diphosphate -> GTP + adenosylcobinamide phosphate (over-expressing cell extracts, 2 mM ATP, 5 mM MgCl2, 16 h, pH 8, 37°C; product: reaction stop by 25 mM KCN and 10 min heating at 80°C, analysis by mass spectrometry) [Otte 2007]
Molecular weight in Escherichia coli: 34000 Da (SDS-PAGE) [Otte 2007]
Stability in Escherichia coli: no soluble N-terminal His-tagged protein detectable after immobilized metal affinity chromatography from over-expressing Salmonella enterica serovar Typhimurium LT2 [Otte 2007]
Cloning in Escherichia coli: in pET-16b (pCLK740) for expression with N-terminal deca-His-tag in Salmonella enterica serovar Typhimurium LT2, strain JE8407 lacking endogenous CobU and YcfN [Otte 2007]
Names used in Escherichia coli: adenosylcobinamide kinase [Warren 2002]; CobU [Warren 2002]; thiamine kinase [Otte 2007]; YcfN [Otte 2007]

Protein in Cereibacter sphaeroides: studied in [Gray 2008]
Natural substrates and products in Cereibacter sphaeroides: GTP + adenosylcobinamide phosphate -> diphosphate + adenosylcobinamide-GDP [Gray 2008]
pH optimum in Cereibacter sphaeroides: 8.5 (activity assay) [Gray 2008]
Temperature optimum in Cereibacter sphaeroides: 30 °C (activity assay) [Gray 2008]
Cloning in Cereibacter sphaeroides: into the vector pBAD24 for expression in serovar Typhimurium strain JE8268 [Gray 2008]
Purification in Cereibacter sphaeroides: cell-free extracts are prepared [Gray 2008]
Names used in Cereibacter sphaeroides: CobP (bifunctional enzyme with kinase and guanylyltransferase activity) [Gray 2008]; CobP/CobU [Gray 2008]; NTP:AdoCbi kinase, GTP:AdoCbi-P guanylyltransferase [Gray 2008]

Protein in Priestia megaterium: studied in [Warren 2002]
Natural substrates and products in Priestia megaterium: GTP + adenosylcobinamide phosphate -> diphosphate + adenosylcobinamide-GDP (cobalamin biosynthesis, involved in de novo synthesis of vitamin B12) [Warren 2002]
Substrates and products in Priestia megaterium: GTP + adenosylcobinamide phosphate -> diphosphate + adenosylcobinamide-GDP [Warren 2002]; CobU is a bifunctional enzyme that has both kinase EC 2.7.1.156 and guanyltransferase EC 2.7.7.62 activities [Warren 2002]
Names used in Priestia megaterium: adenosylcobinamide kinase [Warren 2002]; CobU [Warren 2002]

Protein in Propionibacterium freudenreichii: formerly Propionibacterium shermanii [Warren 2002]
Natural substrates and products in Propionibacterium freudenreichii: GTP + adenosylcobinamide phosphate -> diphosphate + adenosylcobinamide-GDP (cobalamin biosynthesis, involved in de novo synthesis of vitamin B12) [Warren 2002]
Substrates and products in Propionibacterium freudenreichii: GTP + adenosylcobinamide phosphate -> diphosphate + adenosylcobinamide-GDP [Warren 2002]; CobU is a bifunctional enzyme that has both kinase EC 2.7.1.156 and guanyltransferase EC 2.7.7.62 activities [Warren 2002]
Names used in Propionibacterium freudenreichii: adenosylcobinamide kinase [Warren 2002]; CobU [Warren 2002]

Protein in Pseudomonas denitrificans (nom. rej.): studied in [Warren 2002]
Natural substrates and products in Pseudomonas denitrificans (nom. rej.): GTP + adenosylcobinamide phosphate -> diphosphate + adenosylcobinamide-GDP (cobalamin biosynthesis, involved in de novo synthesis of vitamin B12) [Warren 2002]
Substrates and products in Pseudomonas denitrificans (nom. rej.): GTP + adenosylcobinamide phosphate -> diphosphate + adenosylcobinamide-GDP [Warren 2002]; CobU is a bifunctional enzyme that has both kinase EC 2.7.1.156 and guanyltransferase EC 2.7.7.62 activities [Warren 2002]
Names used in Pseudomonas denitrificans (nom. rej.): adenosylcobinamide phosphate guanylyltransferase [Warren 2002]; CobU [Warren 2002]

Protein in Methanothermobacter thermautotrophicus: studied in [Warren 2002]
Natural substrates and products in Methanothermobacter thermautotrophicus: GTP + adenosylcobinamide phosphate -> diphosphate + adenosylcobinamide-GDP (cobalamin biosynthesis, involved in de novo synthesis of vitamin B12) [Warren 2002]
Substrates and products in Methanothermobacter thermautotrophicus: GTP + adenosylcobinamide phosphate -> diphosphate + adenosylcobinamide-GDP [Warren 2002]; CobU is a bifunctional enzyme that has both kinase EC 2.7.1.156 and guanyltransferase EC 2.7.7.62 activities, cobY gene encodes a protein with GTP:AdoCbi-P guanyltransferase activity but no NTP:AdoCbi kinase activity [Warren 2002]
Names used in Methanothermobacter thermautotrophicus: guanyltransferase [Warren 2002]

Protein in Methanothermobacter thermautotrophicus DELTAH: studied in [Warren 2002]
Natural substrates and products in Methanothermobacter thermautotrophicus DELTAH: GTP + adenosylcobinamide phosphate -> diphosphate + adenosylcobinamide-GDP (cobalamin biosynthesis, involved in de novo synthesis of vitamin B12) [Warren 2002]
Substrates and products in Methanothermobacter thermautotrophicus DELTAH: GTP + adenosylcobinamide phosphate -> diphosphate + adenosylcobinamide-GDP [Warren 2002]; CobU is a bifunctional enzyme that has both kinase EC 2.7.1.156 and guanyltransferase EC 2.7.7.62 activities, cobY gene encodes a protein with GTP:AdoCbi-P guanyltransferase activity but no NTP:AdoCbi kinase activity [Warren 2002]

Protein in Methanocaldococcus jannaschii DSM 2661: cobY (Q58517) [Newmister 2011, Singarapu 2015]
Natural substrates and products in Methanocaldococcus jannaschii DSM 2661: GTP + adenosylcobinamide phosphate -> diphosphate + adenosylcobinamide-GDP [Newmister 2011]

References:
[Warren 2002] Warren, M.J.; Raux, E.; Schubert, H.L.; Escalante-Semerena, J.C. The biosynthesis of adenosylcobalamin (vitamin B12) (2002), Nat. Prod. Rep., 19, 390-412.
[O'Toole 1995] O'Toole, G.A.; Escalante-Semerena, J.C. Purification and characterization of the bifunctional CobU enzyme of Salmonella typhimurium LT2. Evidence for a CobU-GMP intermediate (1995), J. Biol. Chem., 270, 23560-23569.
[Thompson 1998] Thompson, T.B.; Thomas, M.G.; Escalante-Semerena, J.C.; Rayment, I. Three-dimensional structure of adenosylcobinamide kinase/adenosylcobinamide phosphate guanylyltransferase from Salmonella typhimurium determined to 2.3 Å resolution (1998), Biochemistry, 37, 7686-7695.
[Thompson 1999] Thompson, T.B.; Thomas, M.G.; Escalante-Semerena, J.C.; Rayment, I. Three-dimensional structure of adenosylcobinamide kinase/adenosylcobinamide phosphate guanylyltransferase (CobU) complexed with GMP: evidence for a substrate-induced transferase active site (1999), Biochemistry, 38, 12995-13005.
[Thomas 2000] Thomas, M.G.; Thompson, T.B.; Rayment, I.; Escalante-Semerena, J.C. Analysis of the adenosylcobinamide kinase/adenosylcobinamide-phosphate guanylyltransferase (CobU) enzyme of Salmonella typhimurium LT2. Identification of residue His-46 as the site of guanylylation (2000), J. Biol. Chem., 275, 27576-27586.
[O'Toole 1993] O'Toole, G.A.; Escalante-Semerena, J.C. cobU-dependent assimilation of nonadenosylated cobinamide in cobA mutants of Salmonella typhimurium (1993), J. Bacteriol., 175, 6328-6336.
[Hsu 2005] Hsu, F.C.; Ho, T.J.; Lai, C.C.; Lin, C.F.; Chen, H.P. Cloning, sequencing, expression, and single-step purification of the adenosylcobinamide kinase/adenosylcobinamide-phosphate guanylyltransferase (CobU) from Salmonella typhimurium ATCC 19585 (2005), Protein Expr. Purif., 42, 178-181.
[Otte 2007] Otte, M.M.; Woodson, J.D.; Escalante-Semerena, J.C. The thiamine kinase (YcfN) enzyme plays a minor but significant role in cobinamide salvaging in Salmonella enterica (2007), J. Bacteriol., 189, 7310-7315.
[Gray 2008] Gray, M.J.; Tavares, N.K.; Escalante-Semerena, J.C. The genome of Rhodobacter sphaeroides strain 2.4.1 encodes functional cobinamide salvaging systems of archaeal and bacterial origins (2008), Mol. Microbiol., 70, 824-836.
[Otte 2009] Otte, M.M.; Escalante-Semerena, J.C. Biochemical characterization of the GTP:adenosylcobinamide-phosphate guanylyltransferase (CobY) enzyme of the hyperthermophilic archaeon Methanocaldococcus jannaschii (2009), Biochemistry, 48, 5882-5889.
[Newmister 2011] Newmister, S.; Otte, M.; Escalante-Semerena, J.; Rayment, I. Structure and Mutational Analysis of the Archaeal GTP:AdoCbi-P Guanylyltransferase (CobY) from Methanocaldococcus jannaschii: Insights into GTP Binding and Dimerization (2011), Biochemistry, 50, 5301-5313.
[Singarapu 2015] Singarapu, K.K.; Otte, M.M.; Tonelli, M.; Westler, W.M.; Escalante-Semerena, J.C.; Markley, J.L. Solution structural studies of GTP:adenosylcobinamide-phosphateguanylyl transferase (CobY) from Methanocaldococcus jannaschii (2015), PLoS ONE, 10, e0141297.